Reaction catalysed:
- (3S,5S)-carbapenam-3-caboxylate + 2-oxoglutarate + O2 = (5R)-carbapen-2-em-3-carboxylate + succinate + CO2 + H2O
Rhea reactions: (3S,5S)-carbapenam-3-caboxylate + 2-oxoglutarate + O2 = (5R)-carbapen-2-em-3-carboxylate + succinate + CO2 + H2O (RHEA:36611)
Cofactors recorded on its proteins: Fe(2+) (1)

Swiss-Prot proteins (1 in 1 organisms):
- Pectobacterium carotovorum subsp. carotovorum (Erwinia carotovora subsp. carotovora): carC (Q9XB59)

This is EC 1.14.20.3, (5R)-carbapenem-3-carboxylate synthase.
Class: Oxidoreductases (EC 1.-.-.-) > Acting on paired donors, with incorporation or reduction of molecular oxygen. The oxygen incorporated need not be derived from O2 (EC 1.14.-.-) > With 2-oxoglutarate as one donor, and the other dehydrogenated (EC 1.14.20.-)
Comments:
- The enzyme is involved in the biosynthesis of the carbapenem beta-lactam antibiotic (5R)-carbapen-2-em-3-carboxylate in the bacterium Pectobacterium carotovorum.
- It catalyzes a stereoinversion at C(5) and introduces a double bond between C-2 and C-3.
